L-lactaldehyde degradation (aerobic)

Organism: Escherichia coli K-12 MG1655
Source: EcoCyc 27.1

Reaction steps:
1. H2O + NAD+ + (S)-lactaldehyde => 2 H+ + NADH + (S)-lactate (EC 1.2.1.22; LACTALDDEHYDROG-RXN)
   enzyme: lactaldehyde dehydrogenase, encoded by aldA (b1415); activated by a sulfhydryl group; inhibited by Cu2+, NADH, iodoacetate, (S)-lactaldehyde; Km (S)-lactaldehyde 40 µM, NAD+ 120 µM; evidence: experimental, PMID 4310089, 6345530, 3308886, 3275622
2. an electron-transfer-related quinone + (S)-lactate [in] => an electron-transfer-related quinol + pyruvate [in] (EC 1.1.5; L-LACTDEHYDROGFMN-RXN; location: inner membrane (sensu Gram-negative Bacteria))
   enzyme: L-lactate dehydrogenase, encoded by lldD (b3605); cofactors: FMN; activated by a phospholipid; inhibited by 2-hydroxy-3-butynoate; Km (S)-lactate 120 µM; evidence: experimental, PMID 4595205, 18473, 342518, 8407843. Note: In the presence of various phospholipids, the Km of the enzyme for L-lactate increases, but the vmax increases as well [PMID 342518].  The physiological electron acceptor appears to be unknown. Enzyme assays were performed using the non-physiological electron acceptor MTT (3-(4,5-dimethylthiazolyl-2)-2,5-diphenyltetrazolium bromide) [PMID 18473, 342518].

Genes (2): aldA, lldD

Identifier: PWY0-1317
Pathway class: Lactaldehyde Degradation
Part of: methylglyoxal degradation IV; superpathway of fucose and rhamnose degradation
Linked pathways: pyruvate -> pyruvate decarboxylation to acetyl CoA I; (S)-lactaldehyde -> L-rhamnose degradation I -> L-fucose degradation I
Evidence: experimental

Summary:
L-lactaldehyde is one of two products resulting from degradation of the two methylpentoses L-fucose and rhamnose, which are metabolized by an analogous series of reactions.

Aerobically, lactaldehyde is oxidized in two steps to pyruvate, which enters central metabolism.

Review: Mayer, C. and W. Boos, Hexose/Pentose and Hexitol/Pentitol Metabolism. EcoSal Module 3.4.1
